Konduru2020 - Genome-scale metabolic reconstruction and in silico analysis of rice leaf blight pathogen, Xanthomonas oryzae (BioModels MODEL1912100001): Ubiquinone Biosynthesis
Organism: Xanthomonas oryzae
9 reactions and 7 genes.

reaction | equation | compartment | EC | gene rule | PMID
CHORL1 | chorismate <-> 4-Hydroxybenzoate + Pyruvate | cytosol or cell or cytosol | 4.1.3.40 | XOO4322 | -
OCPPHBZT | 4-Hydroxybenzoate + all-trans-Octaprenyl diphosphate; Farnesylfarnesylgeraniol <-> 3-Octaprenyl-4-hydroxybenzoate + Diphosphate | cytosol or cell or cytosol | 2.5.1.- | XOO0453 | -
3OCPHBZCO | H+ + 3-Octaprenyl-4-hydroxybenzoate <-> 2-Octaprenylphenol + CO2 | cytosol or cell or cytosol | 4.1.1.- | - | -
2OCPHPS | 2-Octaprenylphenol + H+ + NADPH + O2 <-> 2-Octaprenyl-6-hydroxyphenol + H2O + NADP+ | cytosol or cell or cytosol | 4.1.1.- | XOO0350 | -
SAMBDOMT | 2-Octaprenyl-6-hydroxyphenol + S-Adenosyl-L-methionine <-> 2-Octaprenyl-6-methoxyphenol + S-Adenosyl-L-homocysteine + H+ | cytosol or cell or cytosol | 2.1.1.222 | XOO2702 | -
2OCPMPH | 2-Octaprenyl-6-methoxyphenol + NADPH + O2 <-> 2-Octaprenyl-6-methoxy-1,4-benzoquinone + H2O + H+ + NADP+ | cytosol or cell or cytosol | 1.14.13.- | XOO3741 | -
2MPPBQM | 2-Octaprenyl-6-methoxy-1,4-benzoquinone + S-Adenosyl-L-methionine <-> 2-Octaprenyl-3-methyl-6-methoxy-1,4-benzoquinone + S-Adenosyl-L-homocysteine + H+ | cytosol or cell or cytosol | 2.1.1.201 | XOO3987 | -
2OCMMBQOR | 2-Octaprenyl-3-methyl-6-methoxy-1,4-benzoquinone + H+ + NADPH + O2 <-> 2-Octaprenyl-3-methyl-5-hydroxy-6-methoxy-1,4-benzoquinone + H2O + NADP+ | cytosol or cell or cytosol | 1.14.13.- | XOO3740 | -
2OCMHMBQMT | 2-Octaprenyl-3-methyl-5-hydroxy-6-methoxy-1,4-benzoquinone + S-Adenosyl-L-methionine <-> S-Adenosyl-L-homocysteine + H+ + Ubiquinone-8 | cytosol or cell or cytosol | 2.1.1.64 | XOO2702 | -